The ERK MAPK signaling pathway
Isoform-selective activity-based profiling of ERK signaling †Electronic supplementary information (ESI) available: Experimental Methods and Supplementary Figures. See DOI: 10.1039/c8sc00043c . Myungsun Shin, et al. Chem Sci. 2018 Mar 7;9(9):2419-2431. PMC5909473, F1

The ERK MAPK signaling pathway. Kinases mediating ERK MAPK signaling are sequentially activated by phosphorylation. ERK1/2 are terminal kinases in MAPK signaling that can translocate to the nucleus to regulate transcription programs mediating growth/migration/differentiation. Aberrant activation of ERK signaling through RAS and RAF mutations is observed in >30% of human cancers and extensive drug discovery efforts have been directed towards this pathway for targeted cancer therapies. However, reactivation of ERK signaling with RAF and MEK inhibitors has prompted interest in targeting ERK1/2 directly. Percentages reflect the TCGA provisional data sets accessed via cBioPortal (; http://www.cbioportal.org/).

Text mining of the figure suggests these Homo sapiens genes: MAPK12, MAPK11, MAPK13, MAPK3, MAPK8, MAPK9, MAPK10, NRAS, MAPK1, HRAS, KRAS, BRAF, MAPK14, MAP2K1, MAP2K2, RAF1, ARAF
